Glycerophospholipid Metabolism in Shigella flexneri 2a str. 301 (part 2 of 2)
Subsystem of iSF_1195, a genome-scale metabolic model of Shigella flexneri 2a str. 301. It holds 224 reactions and 22 genes.

114. Acyl-(acyl carrier protein):phosphate acyltransferase (C16:1) (ACPPAT161)
   H+ + Cis-hexadec-9-enoyl-[acyl-carrier protein] (n-C16:1) + Phosphate → Acyl carrier protein + Hexadecanoyl-phosphate (n-C16:1)  (cytosol)
   Genes: acpP [SF1098] and plsX [SF1094]

115. Acylphosphatase (C16:1) (APH161)
   H2O + Hexadecanoyl-phosphate (n-C16:1) → 2 H+ + Hexadecenoate (n-C16:1) + Phosphate  (cytosol)
   Genes: SF0969

116. 2-acyl-glycerophospho-ethanolamine acyltransferase (n-C16:1) (2AGPEAT161)
   2-Acyl-sn-glycero-3-phosphoethanolamine (n-C16:1) + ATP + Hexadecenoate (n-C16:1) → AMP + Phosphatidylethanolamine (dihexadec-9enoyl, n-C16:1) + Diphosphate  (cytosol)
   Genes: aas [SF2846]

117. 2-acyl-glycerophospho-glycerol acyltransferase (n-C16:1) (2AGPGAT161)
   2-Acyl-sn-glycero-3-phosphoglycerol (n-C16:1) + ATP + Hexadecenoate (n-C16:1) → AMP + Phosphatidylglycerol (dihexadec-9-enoyl, n-C16:1) + Diphosphate  (cytosol)
   Genes: aas [SF2846]

118. Acyl-(acyl carrier protein):phosphate acyltransferase (C18:0) (ACPPAT180)
   H+ + Octadecanoyl-ACP (n-C18:0ACP) + Phosphate → Acyl carrier protein + Octadecanoyl-phosphate (n-C18:0)  (cytosol)
   Genes: acpP [SF1098] and plsX [SF1094]

119. Acylphosphatase (C18:0) (APH180)
   H2O + Octadecanoyl-phosphate (n-C18:0) → 2 H+ + Octadecanoate (n-C18:0) + Phosphate  (cytosol)
   Genes: SF0969

120. 2-acyl-glycerophospho-ethanolamine acyltransferase (n-C18:0) (2AGPEAT180), EC 2.3.1.40
   2-Acyl-sn-glycero-3-phosphoethanolamine (n-C18:0) + ATP + Octadecanoate (n-C18:0) → AMP + Phosphatidylethanolamine (dioctadecanoyl, n-C18:0) + Diphosphate  (cytosol)
   Genes: aas [SF2846]

121. 2-acyl-glycerophospho-glycerol acyltransferase (n-C18:0) (2AGPGAT180)
   2-Acyl-sn-glycero-3-phosphoglycerol (n-C18:0) + ATP + Octadecanoate (n-C18:0) → AMP + Phosphatidylglycerol (dioctadecanoyl, n-C18:0) + Diphosphate  (cytosol)
   Genes: aas [SF2846]

122. Acyl-(acyl carrier protein):phosphate acyltransferase (C18:1) (ACPPAT181)
   H+ + Cis-octadec-11-enoyl-[acyl-carrier protein] (n-C18:1) + Phosphate → Acyl carrier protein + Octadecanoyl-phosphate (n-C18:1)  (cytosol)
   Genes: acpP [SF1098] and plsX [SF1094]

123. Acylphosphatase (C18:1) (APH181)
   H2O + Octadecanoyl-phosphate (n-C18:1) → 2 H+ + Octadecenoate (n-C18:1) + Phosphate  (cytosol)
   Genes: SF0969

124. 2-acyl-glycerophospho-ethanolamine acyltransferase (n-C18:1) (2AGPEAT181)
   2-Acyl-sn-glycero-3-phosphoethanolamine (n-C18:1) + ATP + Octadecenoate (n-C18:1) → AMP + Phosphatidylethanolamine (dioctadec-11-enoyl, n-C18:1) + Diphosphate  (cytosol)
   Genes: aas [SF2846]

125. 2-acyl-glycerophospho-glycerol acyltransferase (n-C18:1) (2AGPGAT181)
   2-Acyl-sn-glycero-3-phosphoglycerol (n-C18:1) + ATP + Octadecenoate (n-C18:1) → AMP + Phosphatidylglycerol (dioctadec-11-enoyl, n-C18:1) + Diphosphate  (cytosol)
   Genes: aas [SF2846]

126. Glycerophosphodiester phosphodiesterase (Glycerophosphocholine) (GPDDA1), EC 3.1.4.46, 3.1.4.2
   Sn-Glycero-3-phosphocholine + H2O → Choline + Glycerol 3-phosphate + H+  (cytosol)
   Genes: ugpQ [SF3466]

127. Glycerophosphodiester phosphodiesterase (Glycerophosphocholine) (GPDDA1pp), EC 3.1.4.46, 3.1.4.2
   Sn-Glycero-3-phosphocholine + H2O → Choline + Glycerol 3-phosphate + H+  (periplasm)
   Genes: glpQ [SF2321]

128. Glycerophosphodiester phosphodiesterase (Glycerophosphoethanolamine) (GPDDA2pp), EC 3.1.4.46, 3.1.4.2
   Sn-Glycero-3-phosphoethanolamine + H2O → Ethanolamine + Glycerol 3-phosphate + H+  (periplasm)
   Genes: glpQ [SF2321]

129. Glycerophosphodiester phosphodiesterase (Glycerophosphoserine) (GPDDA3), EC 3.1.4.46
   Glycerophosphoserine + H2O → Glycerol 3-phosphate + H+ + L-Serine  (cytosol)
   Genes: ugpQ [SF3466]

130. Glycerophosphodiester phosphodiesterase (Glycerophosphoserine) (GPDDA3pp), EC 3.1.4.46
   Glycerophosphoserine + H2O → Glycerol 3-phosphate + H+ + L-Serine  (periplasm)
   Genes: glpQ [SF2321]

131. Glycerophosphodiester phosphodiesterase (Glycerophosphoglycerol) (GPDDA4pp), EC 3.1.4.46
   Glycerophosphoglycerol + H2O → Glycerol 3-phosphate + Glycerol + H+  (periplasm)
   Genes: glpQ [SF2321]

132. Cardiolipin synthase (periplasmic, n-C12:0) (CLPNS120pp)
   2 Phosphatidylglycerol (didodecanoyl, n-C12:0) ⇌ Cardiolipin (tetradodecanoyl, n-C12:0) + Glycerol  (periplasm)
   Genes: ybhO [SF0739] or cls [SF1250]

133. Cardiolipin hydrolase (periplasm, n-C12:0) (CLPNH120pp)
   Cardiolipin (tetradodecanoyl, n-C12:0) + H2O → H+ + 1,2-didodecanoyl-sn-glycerol 3-phosphate + Phosphatidylglycerol (didodecanoyl, n-C12:0)  (periplasm)

134. Phosphatidate phosphatase (periplasmic, n-C12:0) (PAPA120pp)
   H2O + 1,2-didodecanoyl-sn-glycerol 3-phosphate → 1,2-Diacyl-sn-glycerol (didodecanoyl, n-C12:0) + Phosphate  (periplasm)
   Genes: pgpB [SF1282]

135. Phospholipase A1 (phosphatidate, n-C12:0) (periplasm) (PLIPA1A120pp), EC 3.1.1.32
   H2O + 1,2-didodecanoyl-sn-glycerol 3-phosphate → 2-dodecanoyl-sn-glycerol 3-phosphate + Dodecanoate (n-C12:0)  (periplasm)
   Genes: pldA [SF3899]

136. Phospholipase A2 (phosphatidate, n-C12:0) (periplasm) (PLIPA2A120pp), EC 3.1.1.4
   H2O + 1,2-didodecanoyl-sn-glycerol 3-phosphate → 1-dodecanoyl-sn-glycerol 3-phosphate + Dodecanoate (n-C12:0) + H+  (periplasm)
   Genes: pldA [SF3899]

137. Phospholipase A2 (phosphatidylglycerol, n-C12:0) (periplasm) (PLIPA2G120pp)
   H2O + Phosphatidylglycerol (didodecanoyl, n-C12:0) → 1-Acyl-sn-glycero-3-phosphoglycerol (n-C12:0) + Dodecanoate (n-C12:0) + H+  (periplasm)
   Genes: pldA [SF3899]

138. Phospholipase A1 (phosphatidylglycerol, n-C12:0) (periplasm) (PLIPA1G120pp)
   H2O + Phosphatidylglycerol (didodecanoyl, n-C12:0) → 2-Acyl-sn-glycero-3-phosphoglycerol (n-C12:0) + Dodecanoate (n-C12:0) + H+  (periplasm)
   Genes: pldA [SF3899]

139. Cardiolipin synthase (periplasmic, n-C14:0) (CLPNS140pp)
   2 Phosphatidylglycerol (ditetradecanoyl, n-C14:0) ⇌ Cardiolipin (tetratetradecanoyl, n-C14:0) + Glycerol  (periplasm)
   Genes: cls [SF1250] or ybhO [SF0739]

140. Cardiolipin hydrolase (periplasm, n-C14:0) (CLPNH140pp)
   Cardiolipin (tetratetradecanoyl, n-C14:0) + H2O → H+ + 1,2-ditetradecanoyl-sn-glycerol 3-phosphate + Phosphatidylglycerol (ditetradecanoyl, n-C14:0)  (periplasm)

141. Phosphatidate phosphatase (periplasmic, n-C14:0) (PAPA140pp)
   H2O + 1,2-ditetradecanoyl-sn-glycerol 3-phosphate → 1,2-Diacyl-sn-glycerol (ditetradecanoyl, n-C14:0) + Phosphate  (periplasm)
   Genes: pgpB [SF1282]

142. Phospholipase A1 (phosphatidate, n-C14:0) (periplasm) (PLIPA1A140pp), EC 3.1.1.32
   H2O + 1,2-ditetradecanoyl-sn-glycerol 3-phosphate → 2-tetradecanoyl-sn-glycerol 3-phosphate + Tetradecanoate (n-C14:0)  (periplasm)
   Genes: pldA [SF3899]

143. Phospholipase A2 (phosphatidate, n-C14:0) (periplasm) (PLIPA2A140pp), EC 3.1.1.4
   H2O + 1,2-ditetradecanoyl-sn-glycerol 3-phosphate → 1-tetradecanoyl-sn-glycerol 3-phosphate + H+ + Tetradecanoate (n-C14:0)  (periplasm)
   Genes: pldA [SF3899]

144. Phospholipase A1 (phosphatidylglycerol, n-C14:0) (periplasm) (PLIPA1G140pp)
   H2O + Phosphatidylglycerol (ditetradecanoyl, n-C14:0) → 2-Acyl-sn-glycero-3-phosphoglycerol (n-C14:0) + H+ + Tetradecanoate (n-C14:0)  (periplasm)
   Genes: pldA [SF3899]

145. Phospholipase A2 (phosphatidylglycerol, n-C14:0) (periplasm) (PLIPA2G140pp)
   H2O + Phosphatidylglycerol (ditetradecanoyl, n-C14:0) → 1-Acyl-sn-glycero-3-phosphoglycerol (n-C14:0) + H+ + Tetradecanoate (n-C14:0)  (periplasm)
   Genes: pldA [SF3899]

146. Cardiolipin synthase (periplasmic, n-C14:1) (CLPNS141pp)
   2 Phosphatidylglycerol (ditetradec-7-enoyl, n-C14:1) ⇌ Cardiolipin (tetratetradec-7-enoyl, n-C14:1) + Glycerol  (periplasm)
   Genes: ybhO [SF0739] or cls [SF1250]

147. Cardiolipin hydrolase (periplasm, n-C14:1) (CLPNH141pp)
   Cardiolipin (tetratetradec-7-enoyl, n-C14:1) + H2O → H+ + 1,2-ditetradec-7-enoyl-sn-glycerol 3-phosphate + Phosphatidylglycerol (ditetradec-7-enoyl, n-C14:1)  (periplasm)

148. Phosphatidate phosphatase (periplasmic, n-C14:1) (PAPA141pp)
   H2O + 1,2-ditetradec-7-enoyl-sn-glycerol 3-phosphate → 1,2-Diacyl-sn-glycerol (ditetradec-7-enoyl, n-C14:1) + Phosphate  (periplasm)
   Genes: pgpB [SF1282]

149. Phospholipase A2 (phosphatidate, n-C14:1) (periplasm) (PLIPA2A141pp), EC 3.1.1.4
   H2O + 1,2-ditetradec-7-enoyl-sn-glycerol 3-phosphate → 1-tetradec-7-enoyl-sn-glycerol 3-phosphate + H+ + Tetradecenoate (n-C14:1)  (periplasm)
   Genes: pldA [SF3899]

150. Phospholipase A1 (phosphatidate, n-C14:1) (periplasm) (PLIPA1A141pp), EC 3.1.1.32
   H2O + 1,2-ditetradec-7-enoyl-sn-glycerol 3-phosphate → 2-tetradec-7-enoyl-sn-glycerol 3-phosphate + Tetradecenoate (n-C14:1)  (periplasm)
   Genes: pldA [SF3899]

151. Phospholipase A1 (phosphatidylglycerol, n-C14:1) (periplasm) (PLIPA1G141pp)
   H2O + Phosphatidylglycerol (ditetradec-7-enoyl, n-C14:1) → 2-Acyl-sn-glycero-3-phosphoglycerol (n-C14:1) + H+ + Tetradecenoate (n-C14:1)  (periplasm)
   Genes: pldA [SF3899]

152. Phospholipase A2 (phosphatidylglycerol, n-C14:1) (periplasm) (PLIPA2G141pp)
   H2O + Phosphatidylglycerol (ditetradec-7-enoyl, n-C14:1) → 1-Acyl-sn-glycero-3-phosphoglycerol (n-C14:1) + H+ + Tetradecenoate (n-C14:1)  (periplasm)
   Genes: pldA [SF3899]

153. Cardiolipin synthase (periplasmic, n-C16:0) (CLPNS160pp)
   2 Phosphatidylglycerol (dihexadecanoyl, n-C16:0) ⇌ Cardiolipin (tetrahexadecanoyl, n-C16:0) + Glycerol  (periplasm)
   Genes: ybhO [SF0739] or cls [SF1250]

154. Cardiolipin hydrolase (periplasm, n-C16:0) (CLPNH160pp)
   Cardiolipin (tetrahexadecanoyl, n-C16:0) + H2O → H+ + 1,2-dihexadecanoyl-sn-glycerol 3-phosphate + Phosphatidylglycerol (dihexadecanoyl, n-C16:0)  (periplasm)

155. Phosphatidate phosphatase (periplasmic, n-C16:0) (PAPA160pp), EC 3.1.3.4
   H2O + 1,2-dihexadecanoyl-sn-glycerol 3-phosphate → 1,2-Diacyl-sn-glycerol (dihexadecanoyl, n-C16:0) + Phosphate  (periplasm)
   Genes: pgpB [SF1282]

156. Phospholipase A2 (phosphatidate, n-C16:0) (periplasm) (PLIPA2A160pp), EC 3.1.1.4
   H2O + 1,2-dihexadecanoyl-sn-glycerol 3-phosphate → 1-hexadecanoyl-sn-glycerol 3-phosphate + H+ + Hexadecanoate (n-C16:0)  (periplasm)
   Genes: pldA [SF3899]

157. Phospholipase A1 (phosphatidate, n-C16:0) (periplasm) (PLIPA1A160pp), EC 3.1.1.32
   H2O + 1,2-dihexadecanoyl-sn-glycerol 3-phosphate → 2-hexadecanoyl-sn-glycerol 3-phosphate + Hexadecanoate (n-C16:0)  (periplasm)
   Genes: pldA [SF3899]

158. Phospholipase A1 (phosphatidylglycerol, n-C16:0) (periplasm) (PLIPA1G160pp)
   H2O + Phosphatidylglycerol (dihexadecanoyl, n-C16:0) → 2-Acyl-sn-glycero-3-phosphoglycerol (n-C16:0) + H+ + Hexadecanoate (n-C16:0)  (periplasm)
   Genes: pldA [SF3899]

159. Phospholipase A2 (phosphatidylglycerol, n-C16:0) (periplasm) (PLIPA2G160pp)
   H2O + Phosphatidylglycerol (dihexadecanoyl, n-C16:0) → 1-Acyl-sn-glycero-3-phosphoglycerol (n-C16:0) + H+ + Hexadecanoate (n-C16:0)  (periplasm)
   Genes: pldA [SF3899]

160. Cardiolipin synthase (periplasmic, n-C16:1) (CLPNS161pp)
   2 Phosphatidylglycerol (dihexadec-9-enoyl, n-C16:1) ⇌ Cardiolipin (tetrahexadec-9-enoyl, n-C16:1) + Glycerol  (periplasm)
   Genes: cls [SF1250] or ybhO [SF0739]

161. Cardiolipin hydrolase (periplasm, n-C16:1) (CLPNH161pp)
   Cardiolipin (tetrahexadec-9-enoyl, n-C16:1) + H2O → H+ + 1,2-dihexadec-9-enoyl-sn-glycerol 3-phosphate + Phosphatidylglycerol (dihexadec-9-enoyl, n-C16:1)  (periplasm)

162. Phosphatidate phosphatase (periplasmic, n-C16:1) (PAPA161pp)
   H2O + 1,2-dihexadec-9-enoyl-sn-glycerol 3-phosphate → 1,2-Diacyl-sn-glycerol (dihexadec-9-enoyl, n-C16:1) + Phosphate  (periplasm)
   Genes: pgpB [SF1282]

163. Phospholipase A1 (phosphatidate, n-C16:1) (periplasm) (PLIPA1A161pp)
   H2O + 1,2-dihexadec-9-enoyl-sn-glycerol 3-phosphate → 2-hexadec-9-enoyl-sn-glycerol 3-phosphate + Hexadecenoate (n-C16:1)  (periplasm)
   Genes: pldA [SF3899]

164. Phospholipase A2 (phosphatidate, n-C16:1) (periplasm) (PLIPA2A161pp)
   H2O + 1,2-dihexadec-9-enoyl-sn-glycerol 3-phosphate → 1-hexadec-9-enoyl-sn-glycerol 3-phosphate + H+ + Hexadecenoate (n-C16:1)  (periplasm)
   Genes: pldA [SF3899]

165. Phospholipase A1 (phosphatidylglycerol, n-C16:1) (periplasm) (PLIPA1G161pp)
   H2O + Phosphatidylglycerol (dihexadec-9-enoyl, n-C16:1) → 2-Acyl-sn-glycero-3-phosphoglycerol (n-C16:1) + H+ + Hexadecenoate (n-C16:1)  (periplasm)
   Genes: pldA [SF3899]

166. Phospholipase A2 (phosphatidylglycerol, n-C16:1) (periplasm) (PLIPA2G161pp)
   H2O + Phosphatidylglycerol (dihexadec-9-enoyl, n-C16:1) → 1-Acyl-sn-glycero-3-phosphoglycerol (n-C16:1) + H+ + Hexadecenoate (n-C16:1)  (periplasm)
   Genes: pldA [SF3899]

167. Cardiolipin synthase (periplasmic, n-C18:0) (CLPNS180pp)
   2 Phosphatidylglycerol (dioctadecanoyl, n-C18:0) ⇌ Cardiolipin (tetraoctadecanoyl, n-C18:0) + Glycerol  (periplasm)
   Genes: ybhO [SF0739] or cls [SF1250]

168. Cardiolipin hydrolase (periplasm, n-C18:0) (CLPNH180pp)
   Cardiolipin (tetraoctadecanoyl, n-C18:0) + H2O → H+ + 1,2-dioctadecanoyl-sn-glycerol 3-phosphate + Phosphatidylglycerol (dioctadecanoyl, n-C18:0)  (periplasm)

169. Phosphatidate phosphatase (periplasmic, n-C18:0) (PAPA180pp)
   H2O + 1,2-dioctadecanoyl-sn-glycerol 3-phosphate → 1,2-Diacyl-sn-glycerol (dioctadecanoyl, n-C18:0) + Phosphate  (periplasm)
   Genes: pgpB [SF1282]

170. Phospholipase A1 (phosphatidate, n-C18:0) (periplasm) (PLIPA1A180pp), EC 3.1.1.32
   H2O + 1,2-dioctadecanoyl-sn-glycerol 3-phosphate → 2-octadecanoyl-sn-glycerol 3-phosphate + Octadecanoate (n-C18:0)  (periplasm)
   Genes: pldA [SF3899]

171. Phospholipase A2 (phosphatidate, n-C18:0) (periplasm) (PLIPA2A180pp), EC 3.1.1.4
   H2O + 1,2-dioctadecanoyl-sn-glycerol 3-phosphate → 1-octadecanoyl-sn-glycerol 3-phosphate + H+ + Octadecanoate (n-C18:0)  (periplasm)
   Genes: pldA [SF3899]

172. Phospholipase A1 (phosphatidylglycerol, n-C18:0) (periplasm) (PLIPA1G180pp)
   H2O + Phosphatidylglycerol (dioctadecanoyl, n-C18:0) → 2-Acyl-sn-glycero-3-phosphoglycerol (n-C18:0) + H+ + Octadecanoate (n-C18:0)  (periplasm)
   Genes: pldA [SF3899]

173. Phospholipase A2 (phosphatidylglycerol, n-C18:0) (periplasm) (PLIPA2G180pp)
   H2O + Phosphatidylglycerol (dioctadecanoyl, n-C18:0) → 1-Acyl-sn-glycero-3-phosphoglycerol (n-C18:0) + H+ + Octadecanoate (n-C18:0)  (periplasm)
   Genes: pldA [SF3899]

174. Cardiolipin synthase (periplasmic, n-C18:1) (CLPNS181pp)
   2 Phosphatidylglycerol (dioctadec-11-enoyl, n-C18:1) ⇌ Cardiolipin (tetraoctadec-11-enoyl, n-C18:1) + Glycerol  (periplasm)
   Genes: ybhO [SF0739] or cls [SF1250]

175. Cardiolipin hydrolase (periplasm, n-C18:1) (CLPNH181pp)
   Cardiolipin (tetraoctadec-11-enoyl, n-C18:1) + H2O → H+ + 1,2-dioctadec-11-enoyl-sn-glycerol 3-phosphate + Phosphatidylglycerol (dioctadec-11-enoyl, n-C18:1)  (periplasm)

176. Phosphatidate phosphatase (periplasmic, n-C18:1) (PAPA181pp)
   H2O + 1,2-dioctadec-11-enoyl-sn-glycerol 3-phosphate → 1,2-Diacyl-sn-glycerol (dioctadec-11-enoyl, n-C18:1) + Phosphate  (periplasm)
   Genes: pgpB [SF1282]

177. Phospholipase A2 (phosphatidate, n-C18:1) (periplasm) (PLIPA2A181pp)
   H2O + 1,2-dioctadec-11-enoyl-sn-glycerol 3-phosphate → 1-octadec-11-enoyl-sn-glycerol 3-phosphate + H+ + Octadecenoate (n-C18:1)  (periplasm)
   Genes: pldA [SF3899]

178. Phospholipase A1 (phosphatidate, n-C18:1) (periplasm) (PLIPA1A181pp)
   H2O + 1,2-dioctadec-11-enoyl-sn-glycerol 3-phosphate → 2-octadec-11-enoyl-sn-glycerol 3-phosphate + Octadecenoate (n-C18:1)  (periplasm)
   Genes: pldA [SF3899]

179. Phospholipase A1 (phosphatidylglycerol, n-C18:1) (periplasm) (PLIPA1G181pp)
   H2O + Phosphatidylglycerol (dioctadec-11-enoyl, n-C18:1) → 2-Acyl-sn-glycero-3-phosphoglycerol (n-C18:1) + H+ + Octadecenoate (n-C18:1)  (periplasm)
   Genes: pldA [SF3899]

180. Phospholipase A2 (phosphatidylglycerol, n-C18:1) (periplasm) (PLIPA2G181pp)
   H2O + Phosphatidylglycerol (dioctadec-11-enoyl, n-C18:1) → 1-Acyl-sn-glycero-3-phosphoglycerol (n-C18:1) + H+ + Octadecenoate (n-C18:1)  (periplasm)
   Genes: pldA [SF3899]

181. Glycerophosphodiester phosphodiesterase (Glycerophosphoinositol) (GPDDA5), EC 3.1.4.44
   Sn-Glycero-3-phospho-1-inositol + H2O → Glycerol 3-phosphate + H+ + Myo-Inositol  (cytosol)
   Genes: ugpQ [SF3466]

182. Glycerophosphodiester phosphodiesterase (Glycerophosphoinositol) (GPDDA5pp), EC 3.1.4.44
   Sn-Glycero-3-phospho-1-inositol + H2O → Glycerol 3-phosphate + H+ + Myo-Inositol  (periplasm)
   Genes: glpQ [SF2321]

183. Lysophospholipase L2 (2-acylglycerophosphotidate, n-C12:0) (LPLIPAL2A120), EC 3.1.1.5
   2-dodecanoyl-sn-glycerol 3-phosphate + H2O → Dodecanoate (n-C12:0) + Glycerol 3-phosphate + 2 H+  (cytosol)
   Genes: pldB [SF3903]

184. Lysophospholipase L2 (2-acylglycerophosphotidate, n-C14:0) (LPLIPAL2A140), EC 3.1.1.5
   2-tetradecanoyl-sn-glycerol 3-phosphate + H2O → Glycerol 3-phosphate + 2 H+ + Tetradecanoate (n-C14:0)  (cytosol)
   Genes: pldB [SF3903]

185. Lysophospholipase L2 (2-acylglycerophosphotidate, n-C14:1) (LPLIPAL2A141), EC 3.1.1.5
   2-tetradec-7-enoyl-sn-glycerol 3-phosphate + H2O → Glycerol 3-phosphate + 2 H+ + Tetradecenoate (n-C14:1)  (cytosol)
   Genes: pldB [SF3903]

186. Lysophospholipase L2 (2-acylglycerophosphotidate, n-C16:0) (LPLIPAL2A160), EC 3.1.1.5
   2-hexadecanoyl-sn-glycerol 3-phosphate + H2O → Glycerol 3-phosphate + 2 H+ + Hexadecanoate (n-C16:0)  (cytosol)
   Genes: pldB [SF3903]

187. Lysophospholipase L2 (2-acylglycerophosphotidate, n-C16:1) (LPLIPAL2A161)
   2-hexadec-9-enoyl-sn-glycerol 3-phosphate + H2O → Glycerol 3-phosphate + 2 H+ + Hexadecenoate (n-C16:1)  (cytosol)
   Genes: pldB [SF3903]

188. Lysophospholipase L2 (2-acylglycerophosphoethanolamine, n-C18:1) (LPLIPAL2E181)
   2-Acyl-sn-glycero-3-phosphoethanolamine (n-C18:1) + H2O → Sn-Glycero-3-phosphoethanolamine + H+ + Octadecenoate (n-C18:1)  (cytosol)
   Genes: pldB [SF3903]

189. Lysophospholipase L2 (2-acylglycerophosphoglycerol, n-C12:0) (LPLIPAL2G120)
   2-Acyl-sn-glycero-3-phosphoglycerol (n-C12:0) + H2O → Dodecanoate (n-C12:0) + Glycerophosphoglycerol + H+  (cytosol)
   Genes: pldB [SF3903]

190. Lysophospholipase L2 (2-acylglycerophosphoglycerol, n-C14:0) (LPLIPAL2G140)
   2-Acyl-sn-glycero-3-phosphoglycerol (n-C14:0) + H2O → Glycerophosphoglycerol + H+ + Tetradecanoate (n-C14:0)  (cytosol)
   Genes: pldB [SF3903]

191. Lysophospholipase L2 (2-acylglycerophosphoglycerol, n-C14:1) (LPLIPAL2G141)
   2-Acyl-sn-glycero-3-phosphoglycerol (n-C14:1) + H2O → Glycerophosphoglycerol + H+ + Tetradecenoate (n-C14:1)  (cytosol)
   Genes: pldB [SF3903]

192. Lysophospholipase L2 (2-acylglycerophosphoglycerol, n-C16:0) (LPLIPAL2G160)
   2-Acyl-sn-glycero-3-phosphoglycerol (n-C16:0) + H2O → Glycerophosphoglycerol + H+ + Hexadecanoate (n-C16:0)  (cytosol)
   Genes: pldB [SF3903]

193. Lysophospholipase L2 (2-acylglycerophosphoglycerol, n-C16:1) (LPLIPAL2G161)
   2-Acyl-sn-glycero-3-phosphoglycerol (n-C16:1) + H2O → Glycerophosphoglycerol + H+ + Hexadecenoate (n-C16:1)  (cytosol)
   Genes: pldB [SF3903]

194. Lysophospholipase L2 (2-acylglycerophosphoglycerol, n-C18:0) (LPLIPAL2G180)
   2-Acyl-sn-glycero-3-phosphoglycerol (n-C18:0) + H2O → Glycerophosphoglycerol + H+ + Octadecanoate (n-C18:0)  (cytosol)
   Genes: pldB [SF3903]

195. Lysophospholipase L2 (2-acylglycerophosphoglycerol, n-C18:1) (LPLIPAL2G181)
   2-Acyl-sn-glycero-3-phosphoglycerol (n-C18:1) + H2O → Glycerophosphoglycerol + H+ + Octadecenoate (n-C18:1)  (cytosol)
   Genes: pldB [SF3903]

196. Lysophospholipase L2 (2-acylglycerophosphotidate, n-C18:0) (LPLIPAL2A180), EC 3.1.1.5
   2-octadecanoyl-sn-glycerol 3-phosphate + H2O → Glycerol 3-phosphate + 2 H+ + Octadecanoate (n-C18:0)  (cytosol)
   Genes: pldB [SF3903]

197. Lysophospholipase L2 (2-acylglycerophosphotidate, n-C18:1) (LPLIPAL2A181)
   2-octadec-11-enoyl-sn-glycerol 3-phosphate + H2O → Glycerol 3-phosphate + 2 H+ + Octadecenoate (n-C18:1)  (cytosol)
   Genes: pldB [SF3903]

198. Lysophospholipase L2 (2-acylglycerophosphoethanolamine, n-C12:0) (LPLIPAL2E120)
   2-Acyl-sn-glycero-3-phosphoethanolamine (n-C12:0) + H2O → Dodecanoate (n-C12:0) + Sn-Glycero-3-phosphoethanolamine + H+  (cytosol)
   Genes: pldB [SF3903]

199. Lysophospholipase L2 (2-acylglycerophosphoethanolamine, n-C14:0) (LPLIPAL2E140)
   2-Acyl-sn-glycero-3-phosphoethanolamine (n-C14:0) + H2O → Sn-Glycero-3-phosphoethanolamine + H+ + Tetradecanoate (n-C14:0)  (cytosol)
   Genes: pldB [SF3903]

200. Lysophospholipase L2 (2-acylglycerophosphoethanolamine, n-C14:1) (LPLIPAL2E141)
   2-Acyl-sn-glycero-3-phosphoethanolamine (n-C14:1) + H2O → Sn-Glycero-3-phosphoethanolamine + H+ + Tetradecenoate (n-C14:1)  (cytosol)
   Genes: pldB [SF3903]

201. Lysophospholipase L2 (2-acylglycerophosphoethanolamine, n-C16:0) (LPLIPAL2E160), EC 3.1.1.5
   2-Acyl-sn-glycero-3-phosphoethanolamine (n-C16:0) + H2O → Sn-Glycero-3-phosphoethanolamine + H+ + Hexadecanoate (n-C16:0)  (cytosol)
   Genes: pldB [SF3903]

202. Lysophospholipase L2 (2-acylglycerophosphoethanolamine, n-C16:1) (LPLIPAL2E161)
   2-Acyl-sn-glycero-3-phosphoethanolamine (n-C16:1) + H2O → Sn-Glycero-3-phosphoethanolamine + H+ + Hexadecenoate (n-C16:1)  (cytosol)
   Genes: pldB [SF3903]

203. Lysophospholipase L2 (2-acylglycerophosphoethanolamine, n-C18:0) (LPLIPAL2E180), EC 3.1.1.5
   2-Acyl-sn-glycero-3-phosphoethanolamine (n-C18:0) + H2O → Sn-Glycero-3-phosphoethanolamine + H+ + Octadecanoate (n-C18:0)  (cytosol)
   Genes: pldB [SF3903]

204. Phosphatidylglycerol phosphate phosphatase (periplasm, n-C14:0) (PGPP120pp), EC 3.1.3.27
   H2O + Phosphatidylglycerophosphate (didodecanoyl, n-C12:0) → Phosphatidylglycerol (didodecanoyl, n-C12:0) + Phosphate  (periplasm)
   Genes: pgpA [SF0355] or pgpB [SF1282]

205. Phosphatidylglycerol phosphate phosphatase (periplasm, n-C14:0) (PGPP140pp)
   H2O + Phosphatidylglycerophosphate (ditetradecanoyl, n-C14:0) → Phosphatidylglycerol (ditetradecanoyl, n-C14:0) + Phosphate  (periplasm)
   Genes: pgpA [SF0355] or pgpB [SF1282]

206. Phosphatidylglycerol phosphate phosphatase (periplasm, n-C14:1) (PGPP141pp)
   H2O + Phosphatidylglycerophosphate (ditetradec-7-enoyl, n-C14:1) → Phosphatidylglycerol (ditetradec-7-enoyl, n-C14:1) + Phosphate  (periplasm)
   Genes: pgpA [SF0355] or pgpB [SF1282]

207. Phosphatidylglycerol phosphate phosphatase (periplasm, n-C16:0) (PGPP160pp), EC 3.1.3.27
   H2O + Phosphatidylglycerophosphate (dihexadecanoyl, n-C16:0) → Phosphatidylglycerol (dihexadecanoyl, n-C16:0) + Phosphate  (periplasm)
   Genes: pgpA [SF0355] or pgpB [SF1282]

208. Phosphatidylglycerol phosphate phosphatase (periplasm, n-C16:1) (PGPP161pp), EC 3.1.3.27
   H2O + Phosphatidylglycerophosphate (dihexadec-9-enoyl, n-C16:1) → Phosphatidylglycerol (dihexadec-9-enoyl, n-C16:1) + Phosphate  (periplasm)
   Genes: pgpA [SF0355] or pgpB [SF1282]

209. Phosphatidylglycerol phosphate phosphatase (periplasm, n-C18:0) (PGPP180pp), EC 3.1.3.27
   H2O + Phosphatidylglycerophosphate (dioctadecanoyl, n-C18:0) → Phosphatidylglycerol (dioctadecanoyl, n-C18:0) + Phosphate  (periplasm)
   Genes: pgpA [SF0355] or pgpB [SF1282]

210. Phosphatidylglycerol phosphate phosphatase (periplasm, n-C18:1) (PGPP181pp), EC 3.1.3.27
   H2O + Phosphatidylglycerophosphate (dioctadec-11-enoyl, n-C18:1) → Phosphatidylglycerol (dioctadec-11-enoyl, n-C18:1) + Phosphate  (periplasm)
   Genes: pgpA [SF0355] or pgpB [SF1282]

211. Phospholipase A2 (phosphatidylethanolamine, n-C12:0) (periplasm) (PLIPA2E120pp)
   H2O + Phosphatidylethanolamine (didodecanoyl, n-C12:0) → 1-Acyl-sn-glycero-3-phosphoethanolamine (n-C12:0) + Dodecanoate (n-C12:0) + H+  (periplasm)
   Genes: pldA [SF3899]

212. Phospholipase A2 (phosphatidylethanolamine, n-C14:0) (periplasm) (PLIPA2E140pp)
   H2O + Phosphatidylethanolamine (ditetradecanoyl, n-C14:0) → 1-Acyl-sn-glycero-3-phosphoethanolamine (n-C14:0) + H+ + Tetradecanoate (n-C14:0)  (periplasm)
   Genes: pldA [SF3899]

213. Phospholipase A2 (phosphatidylethanolamine, n-C14:1) (periplasm) (PLIPA2E141pp)
   H2O + Phosphatidylethanolamine (ditetradec-7-enoyl, n-C14:1) → 1-Acyl-sn-glycero-3-phosphoethanolamine (n-C14:1) + H+ + Tetradecenoate (n-C14:1)  (periplasm)
   Genes: pldA [SF3899]

214. Phospholipase A2 (phosphatidylethanolamine, n-C16:0) (periplasm) (PLIPA2E160pp)
   H2O + Phosphatidylethanolamine (dihexadecanoyl, n-C16:0) → 1-Acyl-sn-glycero-3-phosphoethanolamine (n-C16:0) + H+ + Hexadecanoate (n-C16:0)  (periplasm)
   Genes: pldA [SF3899]

215. Phospholipase A1 (phosphatidylethanolamine, n-C12:0) (periplasm) (PLIPA1E120pp)
   H2O + Phosphatidylethanolamine (didodecanoyl, n-C12:0) → 2-Acyl-sn-glycero-3-phosphoethanolamine (n-C12:0) + Dodecanoate (n-C12:0) + H+  (periplasm)
   Genes: pldA [SF3899]

216. Phospholipase A1 (phosphatidylethanolamine, n-C14:0) (periplasm) (PLIPA1E140pp)
   H2O + Phosphatidylethanolamine (ditetradecanoyl, n-C14:0) → 2-Acyl-sn-glycero-3-phosphoethanolamine (n-C14:0) + H+ + Tetradecanoate (n-C14:0)  (periplasm)
   Genes: pldA [SF3899]

217. Phospholipase A1 (phosphatidylethanolamine, n-C14:1) (periplasm) (PLIPA1E141pp)
   H2O + Phosphatidylethanolamine (ditetradec-7-enoyl, n-C14:1) → 2-Acyl-sn-glycero-3-phosphoethanolamine (n-C14:1) + H+ + Tetradecenoate (n-C14:1)  (periplasm)
   Genes: pldA [SF3899]

218. Phospholipase A1 (phosphatidylethanolamine, n-C16:0) (periplasm) (PLIPA1E160pp), EC 3.1.1.32
   H2O + Phosphatidylethanolamine (dihexadecanoyl, n-C16:0) → 2-Acyl-sn-glycero-3-phosphoethanolamine (n-C16:0) + H+ + Hexadecanoate (n-C16:0)  (periplasm)
   Genes: pldA [SF3899]

219. Phospholipase A1 (phosphatidylethanolamine, n-C16:1) (periplasm) (PLIPA1E161pp)
   H2O + Phosphatidylethanolamine (dihexadec-9enoyl, n-C16:1) → 2-Acyl-sn-glycero-3-phosphoethanolamine (n-C16:1) + H+ + Hexadecenoate (n-C16:1)  (periplasm)
   Genes: pldA [SF3899]

220. Phospholipase A2 (phosphatidylethanolamine, n-C16:1) (periplasm) (PLIPA2E161pp)
   H2O + Phosphatidylethanolamine (dihexadec-9enoyl, n-C16:1) → 1-Acyl-sn-glycero-3-phosphoethanolamine (n-C16:1) + H+ + Hexadecenoate (n-C16:1)  (periplasm)
   Genes: pldA [SF3899]

221. Phospholipase A2 (phosphatidylethanolamine, n-C18:0) (periplasm) (PLIPA2E180pp)
   H2O + Phosphatidylethanolamine (dioctadecanoyl, n-C18:0) → 1-Acyl-sn-glycero-3-phosphoethanolamine (n-C18:0) + H+ + Octadecanoate (n-C18:0)  (periplasm)
   Genes: pldA [SF3899]

222. Phospholipase A2 (phosphatidylethanolamine, n-C18:1) (periplasm) (PLIPA2E181pp)
   H2O + Phosphatidylethanolamine (dioctadec-11-enoyl, n-C18:1) → 1-Acyl-sn-glycero-3-phosphoethanolamine (n-C18:1) + H+ + Octadecenoate (n-C18:1)  (periplasm)
   Genes: pldA [SF3899]

223. Phospholipase A1 (phosphatidylethanolamine, n-C18:0) (periplasm) (PLIPA1E180pp), EC 3.1.1.32
   H2O + Phosphatidylethanolamine (dioctadecanoyl, n-C18:0) → 2-Acyl-sn-glycero-3-phosphoethanolamine (n-C18:0) + H+ + Octadecanoate (n-C18:0)  (periplasm)
   Genes: pldA [SF3899]

224. Phospholipase A1 (phosphatidylethanolamine, n-C18:1) (periplasm) (PLIPA1E181pp)
   H2O + Phosphatidylethanolamine (dioctadec-11-enoyl, n-C18:1) → 2-Acyl-sn-glycero-3-phosphoethanolamine (n-C18:1) + H+ + Octadecenoate (n-C18:1)  (periplasm)
   Genes: pldA [SF3899]